MNXR176627: 7-ketocholesterol synthase

Reaction: H(+) + 7-dehydrocholesterol + O2 + NADPH = NADP(+) + 7-oxocholesterol + H2O
Mass and charge balanced.
Compounds:
- H(+) (MNXM1; mnx:PROTON), H, charge 1, SMILES [H+]
- 7-dehydrocholesterol (MNXM730454; chebi:17759), C27H44O, charge 0, SMILES CC(C)CCC[C@@H](C)[C@H]1CC[C@H]2C3=CC=C4C[C@@H](O)CC[C@]4(C)[C@H]3CC[C@]12C
- O2 (MNXM735438; chebi:15379), O2, charge 0, SMILES O=O
- NADPH (MNXM738702; chebi:57783), C21H26N7O17P3, charge -4, SMILES NC(=O)C1=CN([C@@H]2O[C@H](COP(=O)([O-])OP(=O)([O-])OC[C@H]3O[C@@H](N4C=NC5=C4N=CN=C5N)[C@H](OP(=O)([O-])[O-])[C@@H]3O)[C@@H](O)[C@H]2O)C=CC1
- NADP(+) (MNXM5; chebi:58349), C21H25N7O17P3, charge -3, SMILES NC(=O)C1=CC=C[N+]([C@@H]2O[C@H](COP(=O)([O-])OP(=O)([O-])OC[C@H]3O[C@@H](N4C=NC5=C4N=CN=C5N)[C@H](OP(=O)([O-])[O-])[C@@H]3O)[C@@H](O)[C@H]2O)=C1
- 7-oxocholesterol (MNXM735295; chebi:64294), C27H44O2, charge 0, SMILES CC(C)CCC[C@@H](C)[C@H]1CC[C@H]2[C@@H]3C(=O)C=C4C[C@@H](O)CC[C@]4(C)[C@H]3CC[C@]12C
- H2O (WATER; mnx:WATER), H2O, charge 0, SMILES [H]O[H]
EC numbers: 1.14.13.-

The same reaction in each source database:
- ModelSEED rxn23478 (7-ketocholesterol synthase; RXN-13220.c): NADPH + O2 + H+ + Provitamin D3 = H2O + NADP + 3beta-hydroxycholest-5-en-7-one
